Organism: Bos taurus
Type: enzyme
EC: 3.6.5.-
General function: Involved in GTP binding
Specific function: Guanine nucleotide-binding proteins (G proteins) are involved as modulators or transducers in various transmembrane signaling systems. Transducin is an amplifier and one of the transducers of a visual impulse that performs the coupling between rhodopsin and cGMP-phosphodiesterase.

## Associated metabolites
Guanine

Protein: Guanine nucleotide-binding protein G(t) subunit alpha-2 (gene GNAT2, UniProt P04696, BMDBP02186)